Ablim2 (MGI:MGI:2385758)
GO-CAM causal activity model. Organism: Mus musculus.

Annotated activities:
- Ablim2 acts causally upstream of or within positive regulation of transcription by RNA polymerase II [PMID 17194709]
Other statements:
- Ablim2 (located in actin cytoskeleton (part of cell of skeletal muscle; part of skeletal musculature)) [PMID 17194709]
- Ablim2 (located in myofibril (part of cell of skeletal muscle; part of skeletal musculature)) [PMID 17194709]